Automatic matches of the figure's words to Homo sapiens gene names (unchecked): PRKAA2, PRKAB1, PRKAB2, PRKAA1, PRKAG3, PRKAG1, PRKAG2

Caption: Schematic diagram showing the effects of H2S on autophagy and cell proliferation in relation to the AMP-activated protein kinase (AMPK) signalling pathway.
Paper: Crohn’s Disease: Potential Drugs for Modulation of Autophagy. Nursyuhada Azzman. Medicina (Kaunas). 2019 Jun;55(6):224. PMC6630681, F3
Pathway figure: Schematic diagram showing the effects of H2S on autophagy and cell proliferation in relation to the AMP-activated protein kinase (AMPK) signalling pathway
